Organism: Rattus norvegicus

Receptors in cell-cell communication lists:
- Npr1 (Atrial natriuretic peptide receptor 1): listed by ConnectomeDB2025; PMID 39261724, 7901875
- Npr2 (Atrial natriuretic peptide receptor 2): listed by ConnectomeDB2025; inferred from the human pair; PMID 12709393, 1309330, 1672777, 19805384
- Npr3 (Atrial natriuretic peptide receptor 3): listed by ConnectomeDB2025; inferred from the human pair; PMID 11533490, 1309330

Ligand: Nppc
Protein name: C-type natriuretic peptide